Rangap1: innate immunity interactions
Curated in InnateDB. Organism: Mus musculus.

Eed physically associates with Rangap1 (physical association). coimmunoprecipitation, stem cell, embryo, PMID 24457600